Pathway figure: Glycocalyx Impairment in Vascular Disease: Focus on Inflammation
Paper: Glycocalyx Impairment in Vascular Disease: Focus on Inflammation. Jing Qu, et al. Front Cell Dev Biol. 2021;9:730621. PMC8473795, F3
Possible Homo sapiens genes, matched automatically to the figure's text: NLRP3, MYD88, IL1B, ICAM1, VCAM1

Caption: The role of glycocalyx in endothelial dysfunction and inflammation NLRP3 inflammasome activates to release IL-1 1L-18, and destroys endothelial glycocalyx. These mediators possess properties of pro-inflammatory activation. IL-1 and IL-18 binding to its cell surface receptor to activate intracellular signaling molecules MyD88, which then causes NF-κB activation. The activation of NF-κB signaling pathway increases the secretion of pro-inflammatory mediators such as cytokines and chemokines to mediate the adhesion of leukocyte and promote leukocyte extravasation. All of these reactions increase endothelial dysfunction by altering cell contractility and disrupting intercellular connections.
